LRRC37;Unknown_function
Organism: Homo sapiens
Source: Almen2009, classes

Members (2):
1. LRRC37A2, LRRC37A3